MNXR182612: Digalactosyldiacylglycerol synthase

Reaction: UDP (MNXM1102128) + 1-18:2-2-16:0-digalactosyldiacylglycerol (MNXM9562) = UDP-alpha-D-galactose (MNXM1104754) + (2S)-1-O-(7Z,10Z)-hexadecadienoyl-2-O-linoleoyl-3-O-beta-D-galactopyranosyl-sn-glycerol (MNXM6594)
Not balanced or not checked.
Compounds:
- UDP (MNXM1102128; chebi:58223), C9H11N2O12P2, charge -3, SMILES O=C1C=CN([C@@H]2O[C@H](COP(=O)([O-])OP(=O)([O-])[O-])[C@@H](O)[C@H]2O)C(=O)N1
- 1-18:2-2-16:0-digalactosyldiacylglycerol (MNXM9562; metacycM:CPD-8161), C49H88O15, charge 0, SMILES CCCCC/C=C\C/C=C\CCCCCCCC(=O)OC[C@H](CO[C@@H]1O[C@H](CO[C@@H]2O[C@H](CO)[C@H](O)[C@H](O)[C@H]2O)[C@H](O)[C@H](O)[C@H]1O)OC(=O)CCCCCCCCCCCCCCC
- UDP-alpha-D-galactose (MNXM1104754; chebi:66914), C15H22N2O17P2, charge -2, SMILES O=C1C=CN([C@@H]2O[C@H](COP(=O)([O-])OP(=O)([O-])O[C@H]3O[C@H](CO)[C@H](O)[C@H](O)[C@H]3O)[C@@H](O)[C@H]2O)C(=O)N1
- (2S)-1-O-(7Z,10Z)-hexadecadienoyl-2-O-linoleoyl-3-O-beta-D-galactopyranosyl-sn-glycerol (MNXM6594; chebi:83006), C43H74O10, charge 0, SMILES CCCCC/C=C\C/C=C\CCCCCCCC(=O)OC[C@H](CO[C@@H]1O[C@H](CO)[C@H](O)[C@H](O)[C@H]1O)OC(=O)CCCCC/C=C\C/C=C\CCCCC
EC numbers: 2.4.1.241 (digalactosyldiacylglycerol synthase)

The same reaction in each source database:
- ModelSEED rxn38922 (Digalactosyldiacylglycerol synthase; RXN-1225.c.chlamyexp.CPD-2189_CPD-8161): UDP-galactose + 4 H+ + 1-(9Z,12Z-octadecadienoyl)-2-(7Z,10Z-hexadecadienoyl)-3-O-beta-D-galactosyl-sn-glycerol = UDP + 1-18:2-2-16:0-digalactosyldiacylglycerol
